The Dipeptidyl-aminopeptidase-like Protein 6 beta subunit of Kv4 channels (DPP6) Family (TC 8.A.51)

Transporter Classification Database family. Class 8: Accessory Factors Involved in Transport; subclass 8.A: Auxiliary transport proteins. Superfamily: Hydrolase Superfamily. 6 transport systems.

8.A.51.1.1  The dipeptidyl aminopeptidase-like protein 6, β-subunit, Dpp6, DPPX-S or DPLP (865 aas) of the Kv4.2 K+ channel (TC# 1.A.1.2.5; Dougherty et al. 2009). DPPX-S destabilizes resting and intermediate states in the voltage-dependent activation pathway, which promotes the outward gating charge movement (Dougherty and Covarrubias 2006). It is an auxiliary subunit of A-type voltage-gated K+ channels, and this single transmembrane protein impacts neuronal and synaptic development (Lin et al. 2020).
Example: Dpp6 of Homo sapiens [Animals]
Protein: DPP6 (P42658) - A-type potassium channel modulatory protein DPP6 - Homo sapiens (Human) - 1 TMS - Cell membrane / Single-pass type II membrane protein
Structures: 1XFD

8.A.51.1.2  The inactive dipeptidyl peptidase or prolyl oligopeptidase, DPP10 (DPPY, DPRP-3, DPL2, DPPIV or DPR3) is of 798 aas with 1 N-terminal TMS. It preferentially binds to Kv4 channel proteins to increase current density and alter channel gating (Ren et al. 2005; Zagha et al. 2005). DPP10 also forms complexes with itself and with DPPX in the absence of Kv4 channels. DPP10 mRNA is abundantly expressed in nodose and dorsal root ganglia, suggesting that DPP10 participates in controlling airway reactivity and mechanosensation. The region from the N-terminus to the end of the TMS mediates its association with the channel, whereas the S1-S2 portion of the channel is sufficient for complex formation. This N-terminal portion of DPP10 also confers all the gating effects produced by the peptidase homologue (Ren et al. 2005). DPP10 has an N-terminal DPPIV_N domain and a C-terminal abhydrolase domain. It is an inactivating modulator of Kv4 channels and the Kv1.4 channel (Kuo et al. 2017). DPP10 and KChIP2b (Q9NS61; TC# 8.a.82.2.4) both modulate Kv4.3 inactivation, but their primary effects are on different inactivation states (Kuo et al. 2017).
Example: DPP10 of Homo sapiens
Protein: DPP10 (Q8N608) - Inactive dipeptidyl peptidase 10 - Homo sapiens (Human) - 1 TMS - Cell membrane / Single-pass type II membrane protein
Structures: 4WJL

8.A.51.1.3  Dipeptide peptidase, DPP8 of 1452 aas and possibly 3 or 4 TMSs.
Example: DPP8 of Trichinella patagoniensis
Substrates: dipeptide
Protein: KRY08793.1 - Dipeptidyl peptidase 8 - Trichinella patagoniensis - 4 TMS

8.A.51.1.4  Peptidase S9B dipeptidylpeptidase IV domain protein of 691 aas
Example: Peptidase S9B of Rhodopirellula sp. SWK7
Protein: M5T6D4 - Peptidase S9B dipeptidylpeptidase IV domain protein - Rhodopirellula sp. SWK7 - 1 TMS

8.A.51.1.5  Dipeptide peptidase 4, DPP4, of 766 aas and 1 or 2 TMSs, one at the N-terminus, and possibly a second near the C-terminus. It has been consdered to be a potential drug target for combating SARS CoV2 (Raghav et al. 2021). There is no upregulation regarding host factors potentially promoting SARS-CoV-2 virus entry into host cells when the SGLT2-blocker empagliflozin, telmisartan and the DPP4-inhibitor blocker, linagliptin, are used (Xiong et al. 2022).
Example: DPP4 of Homo sapiens
Substrates: dipeptide
Protein: DPP4 (P27487) - Dipeptidyl peptidase 4 - Homo sapiens (Human) - 1 TMS - Cell membrane / Single-pass type II membrane protein

8.A.51.1.6  Prolyl endopeptidase, FAP or FAPα; also called melanoma membrane-bound gelatinase and dipeptidyl peptidase of 760 aas and 2 TMSs, N- and C-terminal. It plays oncogenic and immunological roles in human cancers (Mai et al. 2023). FAP is a biomarker in colorectal cancer (Kalaei et al. 2023). FAP is a serine protease that has specific endopeptidase activity. It is implicated in diverse cancer-related signaling pathways, contributing to cancer progression, invasion, migration, metastasis, immunosuppression, and resistance to treatment (Cheng et al. 2022).
Protein: FAP (Q12884) - Prolyl endopeptidase FAP - Homo sapiens (Human) - 1 TMS - Cytoplasm